Target: SLC25A10
Organism: Homo sapiens
Identifier: Q9UBX3
Protein name: Mitochondrial dicarboxylate carrier

Regulation collected from pathway and interaction resources:
- AR (Androgen receptor) regulates transcription of SLC25A10 [HTRIdb; PMID 20610535]
- Binding partners, no direction known: KRTAP4-12 [HPRD, SPIKE; PMID 16189514, 16713569]; MDFI [HINT, IntAct; PMID 26871637, 19060904, 19447967, 21516116, 25416956]

Intercellular roles and location: intracellular, receptor, transmembrane